MIBiG BGC0001746: pristinol

Organism: Streptomyces pristinaespiralis ATCC 25486 (NCBI taxon 457429)
Biosynthetic class: terpene
Locus: NZ_CM000950.1, positions 7136895-7138013
Annotation: completeness unknown, quality questionable.

Compounds
pristinol: C15H26O, 222.1984 Da; SMILES C[C@@H]1CC/C/2=C(/C[C@@H](CC(C[C@@H]12)(C)C)O)\C

Genes, in cluster order
SSDG_RS31275 (WP_005320742.1; 372 aa, - strand): isoafricanol synthase. predicted role: biosynthetic; domains Terpene_synth_C; EC 4.2.3.157

References: PMID 27403888